MNXR161532: Phospholipid: diacylglycerol acyltransferase (18:2(9Z,12Z)/20:5(5Z,8Z,11Z,14Z,17Z)/18:3(6Z,9Z,12Z))

Reaction: 1,2-Diacyl-sn-glycerol(18:2(9Z,12Z)/20:5(5Z,8Z,11Z,14Z,17Z)) (MNXM1091559) + Phosphatidylcholine(14:0/18:3(6Z,9Z,12Z)) (MNXM1093709) = 1-14:0-2-lysophosphatidylcholine (MNXM1091648) + Triacylglycerol (18:2(9Z,12Z)/20:5(5Z,8Z,11Z,14Z,17Z)/18:3(6Z,9Z,12Z)) (MNXM1094224)
Not balanced or not checked.

The same reaction in each source database:
- BiGG PLDAGAT_LNA_EPA_GLNA_PC_1_c (Phospholipid: diacylglycerol acyltransferase (18:2(9Z,12Z)/20:5(5Z,8Z,11Z,14Z,17Z)/18:3(6Z,9Z,12Z))): 1-14:0-2-lysophosphatidylcholine + Triacylglycerol (18:2(9Z,12Z)/20:5(5Z,8Z,11Z,14Z,17Z)/18:3(6Z,9Z,12Z)) = Phosphatidylcholine(14:0/18:3(6Z,9Z,12Z)) + 1,2-Diacyl-sn-glycerol(18:2(9Z,12Z)/20:5(5Z,8Z,11Z,14Z,17Z))
